A drug

[Properties]
* Formula: C20H21N3. HCl
* Exact mass: 339.1502
* Mol weight: 339.86

[Efficacy]
* Stroke treatment, NMDA receptor antagonist

[Pathways of the targets]
* Neuroactive ligand-receptor interaction (hsa04080)
* Glutamatergic synapse (hsa04724)

[Class]
* Neuropsychiatric agent
* DG01498  NMDA receptor antagonist

This drug is Aptiganel hydrochloride (USAN).
KEGG drug D02973

[Classification]
* Drug groups > Neuropsychiatric agent > DG01498  NMDA receptor antagonist
* Target-based classification of drugs > Ion channels > Ligand-gated ion channels > Glutamate (ionotropic), NMDA > GRIN (NMDAR)

[Comment]
* Stroke and traumatic brain injury treatment

[Cross-references]
* CAS: 137160-11-3
* PubChem: 17397130
* LigandBox: D02973
